# Transferred to 1.8.4.8
EC 1.8.99.4
Class: Oxidoreductases > Acting on a sulfur group of donors > With unknown physiological acceptors

Comment:
* Transferred entry: phosphoadenosine-phosphosulfate reductase. Now EC 1.8.4.8, phosphoadenylyl-sulfate reductase (thioredoxin)

History:
* EC 1.8.99.4 created 1999, deleted 2000
